Caption: Summarized scheme of signaling pathways involved in rNfCB-induced pro-inflammatory immune responses of BV-2 microglial cells. NfCB induces a pro-inflammatory immune response of BV-2 microglial cells, which is initiated via MyD88-dependent TLR-2/TLR-4 pathway and mediated by NF-κB- and AP-1-dependent MAPK signaling pathways. The image was created with BioRender (https://biorender.com, accessed on 25 May 2022). NfESP, excretory and secretory products of N. fowleri.
Paper: Naegleria fowleri Cathepsin B Induces a Pro-Inflammatory Immune Response in BV-2 Microglial Cells via NF-κB and AP-1 Dependent-MAPK Signaling Pathway. Hương Giang Lê, et al. Int J Mol Sci. 2022 Aug;23(15):8388. PMC9369353, F8
Pathway figure: Naegleria fowleri Cathepsin B Induces a Pro-Inflammatory Immune Response in BV-2 Microglial Cells via NFKB and AP-1 Dependent-MAPK Signaling Pathway
